# Rab11Fip2-Ap2a complex

Organism: Mus musculus
Source: CORUM
Purification: pull down
Reference: PMID 12364336

Rab11-FIP2 influences endocytosis through its ability to interact with the adaptor complex AP-2.

Subunits (2):
- Ap2a1 (adaptor-related protein complex 2, alpha 1 subunit): AP-2 complex subunit alpha-1
- Rab11fip2 (RAB11 family interacting protein 2 (class I)): Putative uncharacterized protein

Functions: receptor-mediated endocytosis
